Organism: Cronobacter sakazakii (strain ATCC BAA-894) (Enterobacter sakazakii)

Sub-pathway: glycine from L-serine
Step 1 of 1: Serine hydroxymethyltransferase, gene glyA (ESA_00711), UniProt A7MGY5, EC 2.1.2.1
  (6R)-5,10-methylene-5,6,7,8-tetrahydrofolate + glycine + H2O = (6S)-5,6,7,8-tetrahydrofolate + L-serine [RHEA:15481]
  Cofactors: pyridoxal 5'-phosphate
  Location: Cytoplasm
  Evidence for the pathway: by sequence model

Pathway: glycine biosynthesis (amino-acid biosynthesis) in Cronobacter sakazakii (strain ATCC BAA-894) (Enterobacter sakazakii).
